Regulon: HrcA regulon
Species: Sphingobium japonicum UT26S
Database: RegPrecise 3
Biological process: Heat shock response
Effector: Heat shock
Regulator family: HrcA
Regulator locus tag: SJA_C1-10680
Regulog: HrcA - Sphingomonadales
Regulator type: Transcription factor
Regulation mode: repressor
Size: 2 genes in 1 operons
Method: comparative genomics reconstruction; positions are relative to the first gene's start codon

Regulated operons:
- groS-groL. Site: CTGGCACTCCCCGACGAGGAGTGCTAA at -120 (score 7). Genes: groS (SJA_C1-21260): Heat shock protein 60 family co-chaperone GroES; groL (SJA_C1-21250): Heat shock protein 60 family chaperone GroEL.
